miRNAs targeting different components of the WNT signaling pathway to inhibit tumorigenicity
miRNA on the Battlefield of Cancer: Significance in Cancer Stem Cells, WNT Pathway, and Treatment. Lekha Bhagtaney, et al. Cancers (Basel). 2024 Mar;16(5). PMC10931375, F6

miRNAs targeting different components of the WNT signaling pathway to inhibit tumorigenicity. The tumor suppressor miRNAs like miR-375, miR-148a, miR-133b, miR-506-3p, miR-137, miR-195, and miR-600 act on various levels of the WNT pathway to inhibit tumorigenicity. These miRNAs negatively regulate the WNT signaling pathway components such as the receptors, ligands, β-catenin, and transcription factors

Candidate Homo sapiens genes, from OCR of the figure and alias matching: FZD8, MIR600, SCD, APC, CTNNB1, KLF12
